Polycomb complex protein BMI-1 (gene BMI1, UniProt Q32KX7, BMDBP02320)

Organism: Bos taurus
Type: enzyme
General function: Involved in protein binding
Specific function: Component of a Polycomb group (PcG) multiprotein PRC1-like complex, a complex class required to maintain the transcriptionally repressive state of many genes, including Hox genes, throughout development. PcG PRC1 complex acts via chromatin remodeling and modification of histones; it mediates monoubiquitination of histone H2A 'Lys-119', rendering chromatin heritably changed in its expressibility. The complex composed of RNF2, UB2D3 and BMI1 binds nucleosomes, and has activity only with nucleosomal histone H2A. In the PRC1-like complex, regulates the E3 ubiquitin-protein ligase activity of RNF2/RING2.

Associated metabolites:
Zinc